# Type II cytokine receptor
Organism: Homo sapiens
Source: UniProt family, family

Members (11):
IFNAR1, IFNAR2, IFNGR1, IFNGR2, IFNLR1, IL10RA, IL10RB, IL20RA, IL20RB, IL22RA1, IL22RA2